Olfr298 (MGI:MGI:3030132)
Organism: Mus musculus
Type: Gene Ontology causal activity model

Annotated activities:
- Or14a257 acts causally upstream of or within sensory perception of smell [PMID 14611657]
- Or14a257 acts causally upstream of or within G protein-coupled receptor signaling pathway [PMID 14611657]
- Or14a257 has olfactory receptor activity [PMID 14611657]
Other statements:
- Or14a257 (located in membrane) [PMID 14611657]